BER1 (SGD:S000004404)
GO-CAM causal activity model. Organism: Saccharomyces cerevisiae S288C.

Annotated activities:
- BER1 acts in microtubule-based process [PMID 18064466]
- BER1 has no recorded molecular function [GO_REF:0000015]
Other statements:
- BER1 (located in cytoplasm) [PMID 14562095]